NR1D1 (nuclear receptor subfamily 1 group D member 1)
Homo sapiens, OmniPath curated transcription factor targets

Targets, with the resources that list them (3):
- BMAL1 (basic helix-loop-helix ARNT like 1): CollecTRI, DoRothEA, ExTRI, GEREDB, KEGG, NTNU.Curated, SIGNOR, TRRUST; PMID 15312644, 15761026, 18946026, 19341811, 20070857, 20414452, 20446921, 20817722 and 4 more
- NPAS2 (neuronal PAS domain protein 2): CollecTRI, ExTRI, NTNU.Curated, SIGNOR; PMID 20817722
- TLR4 (toll like receptor 4): CollecTRI, DoRothEA, ExTRI, GOA, HTRI, HTRIdb, NTNU.Curated; PMID 18511497
